Hyperprolinemia Type I
Source: PathBank, through Pathway Commons. Organism: Homo sapiens.
Genes (24): ALDH4A1, ARG1, ASL, ASS1, CKB, CPS1, DAO, EGLN1, EGLN2, EGLN3, EPRS1, GAMT, GATM, GLUD1, GOT1, NOS1, OAT, OTC, P4HA3, PRODH, PYCR2, RARS1, RARS2, SLC25A15
Small molecules (42): (N(omega)-L-arginino)succinic acid; 1-pyrroline-2-carboxylic acid; 1-pyrroline-3-hydroxy-5-carboxylic acid; 1-pyrroline-5-carboxylic acid; 2-oxoglutaric acid; 4-hydroxy-1-pyrroline-2-carboxylic acid; 4-hydroxy-2-oxoglutaric acid; 4-hydroxy-L-glutamate(2-); ADP; ATP; D-proline; L-4-hydroxyglutamic semialdehyde; L-arginine; L-aspartic acid; L-citrulline; L-glutamic 5-semialdehyde; L-glutamic acid; L-ornithine; L-proline; N(5)-[(hydroxyamino)(imino)methyl]-L-ornithine; N-phosphocreatine; NAD(+); NADH; S-adenosyl-L-homocysteine; S-adenosyl-L-methionine; adenosine 5'-monophosphate; ammonia; carbamoyl phosphate; carbon dioxide; creatine; diphosphate(4-); fumaric acid; glycine; guanidinoacetic acid; hydrogen peroxide; nitric oxide; oxaloacetic acid; phosphoric acid; succinic acid; trans-4-hydroxy-L-proline; urea; water
These relations were computed from reaction records, so a cited paper may support only one of the underlying steps.

Network:
- ALDH4A1 catalyses a step that precedes the step catalysed by CPS1, GLUD1, PRODH; OAT [PMID 454616, 1737786, 2088925, 3944130, 6819292, 8621661 and 3 more].
- ARG1 catalyses a step that precedes the step catalysed by SLC25A15 [PMID 1008818, 2241902, 2515788, 7649538, 10369256, 12807890 and 3 more].
- ASL catalyses a step that precedes the step catalysed by ARG1 [PMID 1008818, 2241902, 2263616, 2515788, 3463959, 6784763 and 5 more]; RARS1 [PMID 2263616, 6784763, 9256435, 16055448]; RARS2 [PMID 6784763].
- ASS1 catalyses a step that precedes the step catalysed by ASL [PMID 518841, 2263616, 6766737, 6784763, 9256435, 17496144 and 3 more]; EPRS1.
- CPS1 catalyses a step that precedes the step catalysed by OTC [PMID 893420, 3782067, 6249820, 6372096, 7248316, 10347186 and 3 more].
- Each of EGLN1, EGLN2, EGLN3, P4HA3 catalyses a step that precedes the step catalysed by PYCR2.
- GAMT catalyses a step that precedes the step catalysed by CKB [PMID 2001229, 2324105, 2883200, 2914937, 3034271, 4524644 and 7 more].
- GATM catalyses a step that precedes the step catalysed by OAT [PMID 3800397, 6819292]; OTC [PMID 893420, 3782067, 3800397]; RARS1, RARS2.
- GLUD1 catalyses a step that precedes the step catalysed by ALDH4A1, CPS1; OAT [PMID 429360, 1737786, 6819292, 9514741, 11903050, 12054821].
- GOT1 catalyses a step that precedes the step catalysed by EGLN1, EGLN2, EGLN3, P4HA3.
- OAT catalyses a step that precedes the step catalysed by ALDH4A1 [PMID 454616, 2088925, 3944130, 6819292, 8621661, 9514741 and 2 more]; GATM; GLUD1 [PMID 429360, 1737786, 6819292, 9514741, 11903050, 12054821]; OTC [PMID 1737786, 6372096, 6819292, 9514741, 11237854, 12538786].
- OTC catalyses a step that precedes the step catalysed by SLC25A15 [PMID 6372096, 10369256, 11237854, 12538786, 12807890, 12948741 and 1 more].
- PRODH catalyses a step that precedes the step catalysed by ALDH4A1 [PMID 8621661, 9700195, 10192398].
- Each of RARS1, RARS2 catalyses a step that precedes the step catalysed by EPRS1.
- SLC25A15 catalyses a step that precedes the step catalysed by ASS1 [PMID 518841, 10369256, 12807890, 12948741, 17496144, 18263583 and 2 more]; GATM [PMID 8547310, 14598172]; OAT [PMID 9514741, 14598172]; OTC [PMID 6372096, 10369256, 11237854, 12538786, 12807890, 12948741 and 1 more].
- Each of 1-pyrroline-5-carboxylic acid, 1-pyrroline-3-hydroxy-5-carboxylic acid is consumed under control of ALDH4A1, PRODH.
- water is consumed under control of ALDH4A1, CPS1, GLUD1.
- S-adenosyl-L-methionine is consumed under control of GAMT [PMID 2001229].
- ATP is consumed under control of CPS1, RARS1, RARS2.
- glycine is consumed under control of GATM [PMID 8547310].
- (N(omega)-L-arginino)succinic acid is consumed under control of ASL.
- L-ornithine is consumed under control of GATM, OAT, OTC.
- NAD(+) is consumed under control of ALDH4A1, GLUD1.
- L-glutamic acid is consumed under control of ALDH4A1, GLUD1, OAT.
- Each of ammonia, carbon dioxide is consumed under control of CPS1.
- D-proline is consumed under control of DAO [PMID 16141519].
- 4-hydroxy-L-glutamate(2-) is consumed under control of ALDH4A1, GOT1, PRODH.
- guanidinoacetic acid is consumed under control of GAMT [PMID 2001229, 8651275]; GATM [PMID 8547310].
- Each of L-citrulline, L-aspartic acid is consumed under control of ASS1.
- L-arginine is consumed under control of ARG1, GATM, NOS1, RARS1, RARS2.
- NADH is consumed under control of ALDH4A1.
- creatine is consumed under control of CKB [PMID 2883200, 3034271].
- L-proline is consumed under control of EGLN1, EGLN2, EGLN3, EPRS1, P4HA3, PYCR2; PRODH [PMID 10192398].
- L-glutamic 5-semialdehyde is consumed under control of ALDH4A1; OAT [PMID 9514741].
- carbamoyl phosphate is consumed under control of OTC.
- trans-4-hydroxy-L-proline is consumed under control of DAO, PRODH, PYCR2.
- L-4-hydroxyglutamic semialdehyde is consumed under control of PRODH.
- oxaloacetic acid is consumed under control of GOT1.
- 2-oxoglutaric acid is consumed under control of EGLN1, EGLN2, EGLN3, OAT, P4HA3.
- 1-pyrroline-5-carboxylic acid is used to produce L-glutamic 5-semialdehyde, L-glutamic acid, L-proline, NADH.
- water is used to produce 2-oxoglutaric acid, ADP, L-glutamic acid, NADH, ammonia, carbamoyl phosphate, phosphoric acid.
- S-adenosyl-L-methionine is used to produce S-adenosyl-L-homocysteine [PMID 1528988, 1594447, 1847521, 1965190, 2001229, 2403362 and 29 more]; creatine [PMID 2001229].
- ATP is used to produce ADP, adenosine 5'-monophosphate, carbamoyl phosphate, diphosphate(4-), phosphoric acid.
- glycine is used to produce L-ornithine; guanidinoacetic acid [PMID 8547310].
- (N(omega)-L-arginino)succinic acid is used to produce L-arginine, fumaric acid.
- L-ornithine is used to produce L-arginine, L-citrulline, L-glutamic 5-semialdehyde, L-glutamic acid, glycine.
- NAD(+) is used to produce 2-oxoglutaric acid, L-glutamic acid, NADH, ammonia.
- L-glutamic acid is used to produce 1-pyrroline-5-carboxylic acid, 2-oxoglutaric acid, L-ornithine, NAD(+), NADH, ammonia, water.
- Each of ammonia, carbon dioxide is used to produce ADP, carbamoyl phosphate, phosphoric acid.
- D-proline is used to produce 1-pyrroline-2-carboxylic acid, ammonia; hydrogen peroxide [PMID 16141519].
- 4-hydroxy-L-glutamate(2-) is used to produce 4-hydroxy-2-oxoglutaric acid, L-4-hydroxyglutamic semialdehyde, L-aspartic acid.
- guanidinoacetic acid is used to produce glycine [PMID 8547310]; L-arginine; S-adenosyl-L-homocysteine, creatine [PMID 2001229].
- Each of L-citrulline, L-aspartic acid is used to produce (N(omega)-L-arginino)succinic acid, adenosine 5'-monophosphate.
- L-arginine is used to produce L-ornithine, N(5)-[(hydroxyamino)(imino)methyl]-L-ornithine, adenosine 5'-monophosphate, diphosphate(4-), guanidinoacetic acid, urea; nitric oxide [PMID 10376602, 10376603, 10908731, 11029009, 11029403, 11044445 and 13 more].
- NADH is used to produce 1-pyrroline-5-carboxylic acid, NAD(+), water.
- creatine is used to produce N-phosphocreatine.
- L-proline is used to produce 1-pyrroline-5-carboxylic acid, D-proline, succinic acid; adenosine 5'-monophosphate [PMID 911815, 1874447, 1998498, 2176490, 2785919, 3170595 and 23 more]; trans-4-hydroxy-L-proline [PMID 2543975, 3034602, 12714038].
- L-glutamic 5-semialdehyde is used to produce 1-pyrroline-5-carboxylic acid, 2-oxoglutaric acid, L-glutamic acid, L-ornithine.
- carbamoyl phosphate is used to produce L-citrulline.
- trans-4-hydroxy-L-proline is used to produce 1-pyrroline-3-hydroxy-5-carboxylic acid, 4-hydroxy-1-pyrroline-2-carboxylic acid, ammonia, hydrogen peroxide.
- 1-pyrroline-3-hydroxy-5-carboxylic acid is used to produce 4-hydroxy-L-glutamate(2-), L-4-hydroxyglutamic semialdehyde, trans-4-hydroxy-L-proline.
- L-4-hydroxyglutamic semialdehyde is used to produce 1-pyrroline-3-hydroxy-5-carboxylic acid, 4-hydroxy-L-glutamate(2-).
- oxaloacetic acid is used to produce 4-hydroxy-2-oxoglutaric acid, L-aspartic acid.
- 2-oxoglutaric acid is used to produce L-glutamic 5-semialdehyde, L-glutamic acid, succinic acid, trans-4-hydroxy-L-proline.
- ALDH4A1 controls production of 1-pyrroline-5-carboxylic acid, 4-hydroxy-L-glutamate(2-), L-glutamic acid, NAD(+), NADH, water; L-4-hydroxyglutamic semialdehyde [PMID 15849464].
- ARG1 controls production of L-ornithine; urea [PMID 1008818, 2241902, 2515788, 7649538, 16141327].
- ASL controls production of L-arginine, fumaric acid.
- ASS1 controls production of (N(omega)-L-arginino)succinic acid, adenosine 5'-monophosphate.
- CKB controls production of N-phosphocreatine.
- CPS1 controls production of ADP, carbamoyl phosphate, phosphoric acid.
- DAO controls production of 1-pyrroline-2-carboxylic acid, 4-hydroxy-1-pyrroline-2-carboxylic acid, ammonia; hydrogen peroxide [PMID 8103425, 9153402, 16141519, 16616139, 17088322].
- Each of EGLN1, EGLN2, EGLN3, P4HA3 controls production of succinic acid, trans-4-hydroxy-L-proline.
- EPRS1 controls production of adenosine 5'-monophosphate.
- GAMT controls production of S-adenosyl-L-homocysteine, creatine [PMID 2001229].
- GATM controls production of glycine [PMID 8547310]; L-arginine, L-ornithine; guanidinoacetic acid [PMID 8547310, 9148748, 9218780, 11555793].
- GLUD1 controls production of 2-oxoglutaric acid, NADH, ammonia.
- GOT1 controls production of 4-hydroxy-2-oxoglutaric acid, L-aspartic acid.
- NOS1 controls production of nitric oxide [PMID 7526779, 8782602, 8879752, 9173876, 10206825, 10956627 and 8 more]; N(5)-[(hydroxyamino)(imino)methyl]-L-ornithine.
- OAT controls production of 2-oxoglutaric acid, L-glutamic acid, L-ornithine; L-glutamic 5-semialdehyde [PMID 9514741].
- OTC controls production of L-citrulline [PMID 6372096, 12538786].
- PRODH controls production of 1-pyrroline-3-hydroxy-5-carboxylic acid, 1-pyrroline-5-carboxylic acid, 4-hydroxy-L-glutamate(2-), L-4-hydroxyglutamic semialdehyde, L-proline, trans-4-hydroxy-L-proline.
- PYCR2 controls production of 1-pyrroline-3-hydroxy-5-carboxylic acid, 1-pyrroline-5-carboxylic acid.
- Each of RARS1, RARS2 controls production of adenosine 5'-monophosphate, diphosphate(4-).
- 1-pyrroline-5-carboxylic acid reacts with NAD(+), water.
- water reacts with ATP, L-glutamic acid, NAD(+), ammonia; carbon dioxide [PMID 7011879, 7574487, 7672338, 10677517, 10938543, 11101628 and 10 more].
- S-adenosyl-L-methionine reacts with guanidinoacetic acid [PMID 2001229].
- ATP reacts with L-arginine, ammonia, carbon dioxide.
- glycine reacts with L-arginine.
- L-ornithine reacts with 2-oxoglutaric acid, carbamoyl phosphate, guanidinoacetic acid.
- NAD(+) reacts with L-glutamic acid.
- L-glutamic acid reacts with L-glutamic 5-semialdehyde, NADH.
- ammonia reacts with carbon dioxide.
- 4-hydroxy-L-glutamate(2-) reacts with oxaloacetic acid.
- L-citrulline reacts with L-aspartic acid.
- L-proline reacts with 2-oxoglutaric acid.
- SLC25A15 controls transport of the chemical L-ornithine; L-citrulline [PMID 14598172].